Ortholog: basic helix-loop-helix transcription factor family protein
KEGG ortholog K28356

Functional classification:
- KEGG Orthology (KO) > Brite Hierarchies > Protein families: genetic information processing > Transcription factors
- Transcription factors > Eukaryotic type > Basic helix-loop-helix (bHLH) > HLH domain only

Genes in model organisms:
- Arabidopsis thaliana (thale cress): AT1G22490, AT1G72210, AT2G46810, AT3G61950, AT4G01460, bHLH071, AT5G65320
- Oryza sativa japonica (Japanese rice): 107277078, 4330791, 4331887, 4336822, 4345867, 4348490, 9267196, 9267272

References:
- Buck MJ and Atchley WR. Phylogenetic analysis of plant basic helix-loop-helix proteins. J Mol Evol 56:742-50 (2003) PMID:12911037
- Toledo-Ortiz G et al. The Arabidopsis basic/helix-loop-helix transcription factor family. Plant Cell 15:1749-70 (2003) PMID:12897250
- Ohta M et al. MYC-type transcription factors, MYC67 and MYC70, interact with ICE1 and negatively regulate cold tolerance in Arabidopsis. Sci Rep 8:11622 (2018) PMID:30072714
- Ohashi-Ito K and Bergmann DC. Arabidopsis FAMA controls the final proliferation/differentiation switch during stomatal development. Plant Cell 18:2493-505 (2006) PMID:17088607
